nitrofen (part 2 of 2)
Rattus norvegicus, Comparative Toxicogenomics Database, MeSH C007350

- Vitamin D affects the reaction [nitrofen results in increased expression of GC mRNA] (PMID 33484710)
- Tretinoin inhibits the reaction [nitrofen results in decreased expression of GJA1 mRNA] (PMID 22325386)
- Vitamin A inhibits the reaction [nitrofen results in increased expression of GJA1 mRNA] (PMID 16292552)
- Dexamethasone inhibits the reaction [nitrofen results in decreased expression of GLP1R mRNA] (PMID 23354098)
- Liraglutide inhibits the reaction [nitrofen results in decreased expression of GLP1R mRNA] (PMID 23354098)
- Vitamin D affects the reaction [nitrofen results in increased expression of HAMP mRNA] (PMID 33484710)
- Dexamethasone inhibits the reaction [nitrofen results in increased expression of ICAM1 mRNA] (PMID 12759764)
- Dexamethasone inhibits the reaction [nitrofen results in increased expression of ICAM1 protein] (PMID 12759764)
- Tretinoin inhibits the reaction [nitrofen results in decreased expression of ICAM1 mRNA] (PMID 18280292)
- Tretinoin inhibits the reaction [nitrofen results in decreased expression of ICAM1 protein] (PMID 18280292)
- Dexamethasone inhibits the reaction [nitrofen results in increased expression of IGF1 mRNA] (PMID 10370016)
- Dexamethasone inhibits the reaction [nitrofen results in increased expression of IGF1 protein] (PMID 10370016)
- Tretinoin inhibits the reaction [nitrofen results in decreased expression of IGF1R mRNA] (PMID 21433279)
- Tretinoin inhibits the reaction [nitrofen results in decreased expression of IGF1R protein] (PMID 21433279)
- Dexamethasone inhibits the reaction [nitrofen results in increased expression of IGF2 mRNA] (PMID 10370016)
- Dexamethasone inhibits the reaction [nitrofen results in increased expression of IGF2 protein] (PMID 10370016)
- Tretinoin inhibits the reaction [nitrofen results in decreased expression of IGF2 protein] (PMID 24352370)
- Tretinoin inhibits the reaction [nitrofen results in decreased expression of IGF2R mRNA] (PMID 21433279)
- Tretinoin inhibits the reaction [nitrofen results in decreased expression of INSR mRNA] (PMID 21433279)
- Dexamethasone inhibits the reaction [nitrofen results in decreased expression of KCNA2 mRNA] (PMID 15088113)
- Dexamethasone inhibits the reaction [nitrofen results in decreased expression of KCNA2 protein] (PMID 15088113)
- Dexamethasone inhibits the reaction [nitrofen results in decreased expression of KCNB1 mRNA] (PMID 15088113)
- Dexamethasone inhibits the reaction [nitrofen results in decreased expression of KCNB1 protein] (PMID 15088113)
- Dexamethasone inhibits the reaction [nitrofen results in decreased expression of KCNMA1 mRNA] (PMID 15088113)
- Dexamethasone inhibits the reaction [nitrofen results in decreased expression of KCNMA1 protein] (PMID 15088113)
- Hydrogen inhibits the reaction [nitrofen results in decreased expression of KDR mRNA] (PMID 34502408)
- MIR130A mRNA affects the reaction [nitrofen results in decreased expression of SCGB1A1 protein] (PMID 31843527)
- Ascorbic Acid inhibits the reaction [nitrofen results in decreased expression of NKX2-1 protein] (PMID 16863852)
- Dexamethasone inhibits the reaction [nitrofen inhibits the reaction [NKX2-1 protein binds to SFTPB promoter]] (PMID 10830305)
- Dexamethasone inhibits the reaction [nitrofen results in decreased expression of NKX2-1 mRNA] (PMID 10830305)
- Dexamethasone inhibits the reaction [nitrofen results in decreased expression of NKX2-1 protein] (PMID 10830305)
- [nitrofen co-treated with Tretinoin] results in decreased expression of NKX2-1 mRNA (PMID 18280292)
- nitrofen inhibits the reaction [NKX2-1 protein binds to SFTPB promoter] (PMID 10830305)
- NKX2-1 protein affects the reaction [nitrofen results in decreased expression of SFTPB protein] (PMID 10830305)
- Tretinoin inhibits the reaction [nitrofen results in increased expression of NKX2-1 protein] (PMID 18280292)
- Vitamin A inhibits the reaction [nitrofen results in decreased expression of NKX2-1 protein] (PMID 16863852)
- Vitamin E inhibits the reaction [nitrofen results in decreased expression of NKX2-1 protein] (PMID 16863852)
- Dexamethasone inhibits the reaction [nitrofen results in decreased expression of NPPA mRNA] (PMID 11584395)
- Dexamethasone inhibits the reaction [nitrofen results in decreased expression of NPPA protein] (PMID 11584395)
- Dexamethasone inhibits the reaction [nitrofen results in increased expression of NPR1 mRNA] (PMID 10898224)
- Dexamethasone inhibits the reaction [nitrofen results in increased expression of NPR2 mRNA] (PMID 10898224)
- Dexamethasone inhibits the reaction [nitrofen results in increased expression of NPR3 mRNA] (PMID 10898224)
- Vitamin A inhibits the reaction [nitrofen results in decreased expression of PAX3 mRNA] (PMID 16481245)
- Dexamethasone inhibits the reaction [nitrofen results in decreased expression of PDGFA mRNA] (PMID 10646786)
- [nitrofen results in increased expression of [PDGFA protein co-treated with PDGFRA protein]] which results in increased abundance of Hydrogen Peroxide (PMID 20920717)
- Imatinib Mesylate inhibits the reaction [nitrofen results in increased expression of PDGFB protein] (PMID 22447953)
- Imatinib Mesylate inhibits the reaction [nitrofen results in increased expression of PDGFRB protein] (PMID 22447953)
- [nitrofen co-treated with Tretinoin] results in increased expression of PIK3CA mRNA (PMID 20623292)
- [nitrofen co-treated with Tretinoin] results in increased expression of PIK3CA protein (PMID 20623292)
- [nitrofen co-treated with Tretinoin] affects the expression of PLIN2 mRNA (PMID 24888826)
- [nitrofen co-treated with Tretinoin] affects the expression of PLIN2 protein (PMID 24888826)
- Tretinoin inhibits the reaction [nitrofen results in decreased expression of RARA protein] (PMID 26672737)
- Tretinoin inhibits the reaction [nitrofen results in increased expression of RARA protein] (PMID 24352370)
- Tretinoin promotes the reaction [nitrofen results in increased expression of RARA mRNA] (PMID 26672737)
- Tretinoin promotes the reaction [nitrofen results in increased expression of RARB mRNA] (PMID 26672737)
- Tretinoin promotes the reaction [nitrofen results in increased expression of RBP1 mRNA] (PMID 26672737)
- Tretinoin promotes the reaction [nitrofen results in increased expression of RXRA mRNA] (PMID 26672737)
- Vitamin D affects the reaction [nitrofen results in increased expression of S100A8 mRNA] (PMID 33484710)
- Dexamethasone inhibits the reaction [nitrofen results in decreased expression of SFTPA1 mRNA] (PMID 11051153, 23354098)
- Dexamethasone inhibits the reaction [nitrofen results in decreased expression of SFTPA1 protein] (PMID 11051153, 23354098)
- Hydrogen inhibits the reaction [nitrofen results in decreased expression of SFTPA1 mRNA] (PMID 34502408)
- Liraglutide inhibits the reaction [nitrofen results in decreased expression of SFTPA1 mRNA] (PMID 23354098)
- Liraglutide inhibits the reaction [nitrofen results in decreased expression of SFTPA1 protein] (PMID 23354098)
- Ascorbic Acid inhibits the reaction [nitrofen results in decreased expression of SFTPB protein] (PMID 16863852)
- Dexamethasone inhibits the reaction [nitrofen results in decreased expression of SFTPB mRNA] (PMID 10830305, 11051153)
- Dexamethasone inhibits the reaction [nitrofen results in decreased expression of SFTPB protein] (PMID 11051153)
- Vitamin A inhibits the reaction [nitrofen results in decreased expression of SFTPB mRNA] (PMID 11588001)
- Vitamin A inhibits the reaction [nitrofen results in decreased expression of SFTPB protein] (PMID 16863852)
- Vitamin E inhibits the reaction [nitrofen results in decreased expression of SFTPB protein] (PMID 16863852)
- Vitamin A inhibits the reaction [nitrofen results in decreased expression of SFTPC mRNA] (PMID 11588001)
- nitrofen results in decreased expression of and results in decreased phosphorylation of SPRY2 protein (PMID 24210189)
- SULT1A1 protein results in increased activity of nitrofen (PMID 14754874)
- Dexamethasone inhibits the reaction [nitrofen results in decreased expression of TGFB1 mRNA] (PMID 10646786)
- Estradiol inhibits the reaction [nitrofen results in increased expression of TGFB1 mRNA] (PMID 21129541)
- Estradiol inhibits the reaction [nitrofen results in increased expression of TGFB1 protein] (PMID 21129541)
- Estradiol inhibits the reaction [nitrofen results in increased expression of TGFBR1 mRNA] (PMID 21129541)
- Dexamethasone inhibits the reaction [nitrofen results in increased expression of TNF mRNA] (PMID 10541330)
- Dexamethasone inhibits the reaction [nitrofen results in increased expression of TNF protein] (PMID 10541330)
- Bombesin inhibits the reaction [nitrofen results in increased expression of TTF1 mRNA] (PMID 25487476)
- Tretinoin inhibits the reaction [nitrofen results in decreased expression of UCHL1 protein] (PMID 21952554)
- Dexamethasone inhibits the reaction [nitrofen results in increased expression of VCAM1 mRNA] (PMID 12759764)
- Dexamethasone inhibits the reaction [nitrofen results in increased expression of VCAM1 protein] (PMID 12759764)

Effects on cell and tissue processes:
- nitrofen results in increased apoptotic process, in Lung, Stromal Cells (PMID 17993583)
- nitrofen results in increased apoptotic process, in Fetus, Lung, Stromal Cells (PMID 20549697)
- nitrofen results in increased apoptotic process, in Placenta, Trophoblasts (PMID 23114405)
- nitrofen results in increased apoptotic process, in Fetus, Trophoblasts (PMID 22015466)
- Bombesin inhibits the reaction [nitrofen results in increased cell population proliferation], in Lung (PMID 25487476)
- nitrofen results in decreased cell population proliferation, in Fetus, Lung, Epithelial Cells (PMID 20549697)
- nitrofen results in decreased cell population proliferation, in Lung (PMID 23050982)
- nitrofen results in decreased cell population proliferation, in Fetus, Diaphragm, Mesoderm (PMID 29196881)
- nitrofen results in decreased cell population proliferation, in Fetus, Lung, Mesoderm (PMID 29196881)
- nitrofen results in increased cell population proliferation, in Lung (PMID 25487476)
- nitrofen results in decreased connective tissue development, in Diaphragm, Muscle, Skeletal (PMID 27480986)
- Hydrogen inhibits the reaction [nitrofen results in increased detection of carbon dioxide], in Blood (PMID 34502408)
- nitrofen results in increased detection of carbon dioxide, in Blood (PMID 34502408)
- [nitrofen co-treated with Hydrogen] results in increased detection of oxidative stress, in Pulmonary Artery (PMID 34502408)
- [[nitrofen co-treated with Hydrogen] results in increased detection of oxidative stress] which results in increased abundance of 8-Hydroxy-2'-Deoxyguanosine, in Pulmonary Artery (PMID 34502408)
- nitrofen results in increased detection of oxidative stress, in Pulmonary Artery (PMID 34502408)
- [nitrofen results in increased detection of oxidative stress] which results in increased abundance of 8-Hydroxy-2'-Deoxyguanosine, in Pulmonary Artery (PMID 34502408)
- Hydrogen inhibits the reaction [nitrofen results in increased detection of oxygen], in Blood (PMID 34502408)
- nitrofen results in increased detection of oxygen, in Blood (PMID 34502408)
- nitrofen results in decreased diaphragm development, in Fetus, Diaphragm (PMID 26519041)
- FOXA2 protein inhibits the reaction [nitrofen results in decreased epithelial cell proliferation involved in lung morphogenesis], in Fetus, Lung, Epithelial Cells (PMID 31843527)
- MIR130A mRNA inhibits the reaction [FOXA2 protein inhibits the reaction [nitrofen results in decreased epithelial cell proliferation involved in lung morphogenesis]], in Fetus, Lung, Epithelial Cells (PMID 31843527)
- nitrofen results in decreased epithelial cell proliferation involved in lung morphogenesis, in Fetus, Lung, Epithelial Cells (PMID 31843527)
- Hydrogen inhibits the reaction [nitrofen results in decreased lung alveolus development], in Lung (PMID 34502408)
- nitrofen results in decreased lung alveolus development, in Lung (PMID 34502408)
- Liraglutide inhibits the reaction [nitrofen affects lung development], in Fetus, Lung (PMID 23354098)
- nitrofen affects lung development, in Fetus, Lung (PMID 23354098)
- EFNB2 protein inhibits the reaction [nitrofen results in decreased lung growth], in Embryo, Mammalian, Lung (PMID 30106123)
- nitrofen results in decreased lung growth, in Fetus (PMID 24352370)
- nitrofen results in decreased lung growth, in Embryo, Mammalian, Lung (PMID 30106123)
- Tretinoin inhibits the reaction [nitrofen results in decreased lung growth], in Fetus (PMID 24352370)
- nitrofen results in decreased myoblast migration, in Diaphragm, Muscle, Skeletal (PMID 27480986)
- EFNB2 protein inhibits the reaction [nitrofen results in increased negative regulation of bud outgrowth involved in lung branching], in Embryo, Mammalian, Lung (PMID 30106123)
- nitrofen results in increased negative regulation of bud outgrowth involved in lung branching, in Embryo, Mammalian, Lung (PMID 30106123)
- Hydrogen inhibits the reaction [nitrofen results in increased pH reduction], in Blood (PMID 34502408)
- nitrofen results in increased pH reduction, in Blood (PMID 34502408)
- nitrofen results in decreased placenta development, in Placenta (PMID 26672737)
- nitrofen results in decreased placenta development, in Fetus (PMID 24352370)
- Tretinoin inhibits the reaction [nitrofen results in decreased placenta development], in Placenta (PMID 26672737)
- Tretinoin inhibits the reaction [nitrofen results in decreased placenta development], in Fetus (PMID 24352370)
- nitrofen results in increased positive regulation of apoptotic process, in Liver (PMID 26649853)
- nitrofen results in decreased positive regulation of lung alveolus development, in Placenta (PMID 26672737)
- Tretinoin inhibits the reaction [nitrofen results in decreased positive regulation of lung alveolus development], in Placenta (PMID 26672737)
- nitrofen results in decreased positive regulation of mesenchymal cell proliferation, in Fetus, Diaphragm (PMID 26382659, 26519041)
- nitrofen results in decreased positive regulation of mesenchymal cell proliferation, in Diaphragm, Connective Tissue (PMID 27522124, 27651373)
- nitrofen results in increased positive regulation of monocyte extravasation, in Lung, Monocytes (PMID 30418988)
- Rosiglitazone inhibits the reaction [nitrofen results in increased positive regulation of monocyte extravasation], in Lung, Monocytes (PMID 30418988)
- nitrofen results in increased positive regulation of NAD(P)H oxidase activity, in Fetus, Lung (PMID 26534761)
- nitrofen results in increased positive regulation of pulmonary blood vessel remodeling, in Lung, Blood Vessels (PMID 30418988)
- Rosiglitazone inhibits the reaction [nitrofen results in increased positive regulation of pulmonary blood vessel remodeling], in Lung, Blood Vessels (PMID 30418988)
- FOXA2 protein affects the reaction [nitrofen affects regulation of branching involved in lung morphogenesis], in Fetus, Lung (PMID 31843527)
- MIR130A mRNA affects the reaction [FOXA2 protein affects the reaction [nitrofen affects regulation of branching involved in lung morphogenesis]], in Fetus, Lung (PMID 31843527)
- MIR130A mRNA affects the reaction [nitrofen affects regulation of branching involved in lung morphogenesis], in Fetus, Lung (PMID 31843527)
- nitrofen affects regulation of branching involved in lung morphogenesis, in Fetus, Lung (PMID 31843527)
- nitrofen results in increased retinol metabolic process, in Placenta (PMID 24972641)
- nitrofen results in increased retinol metabolic process, in Fetus, Serum (PMID 26672737)
- [nitrofen results in increased retinol metabolic process] which results in increased abundance of Vitamin A metabolite, in Fetus, Serum (PMID 26672737)
- Tretinoin inhibits the reaction [nitrofen results in increased retinol metabolic process], in Fetus, Serum (PMID 26672737)
- Tretinoin inhibits the reaction [[nitrofen results in increased retinol metabolic process] which results in increased abundance of Vitamin A metabolite], in Fetus, Serum (PMID 26672737)
- nitrofen results in decreased retinol transport, in Trophoblasts (PMID 26672737)
- [nitrofen results in decreased retinol transport] which results in decreased abundance of Vitamin A, in Fetus, Serum (PMID 26672737)
- [nitrofen results in decreased retinol transport] which results in decreased abundance of Vitamin A, in Fetus, Lung (PMID 26672737)
- [nitrofen results in decreased retinol transport] which results in decreased abundance of Vitamin A metabolite, in Fetus, Lung (PMID 26672737)
- Tretinoin inhibits the reaction [nitrofen results in decreased retinol transport], in Trophoblasts (PMID 26672737)
- Tretinoin inhibits the reaction [[nitrofen results in decreased retinol transport] which results in decreased abundance of Vitamin A], in Fetus, Serum (PMID 26672737)
- Tretinoin inhibits the reaction [[nitrofen results in decreased retinol transport] which results in decreased abundance of Vitamin A], in Fetus, Lung (PMID 26672737)
- Tretinoin inhibits the reaction [[nitrofen results in decreased retinol transport] which results in decreased abundance of Vitamin A metabolite], in Fetus, Lung (PMID 26672737)
